EC 2.4.1.363: ginsenoside 20-O-glucosyltransferase

Other names: UGT71A27
Class: Transferases (EC 2.-.-.-) > Glycosyltransferases (EC 2.4.-.-) > Hexosyltransferases (EC 2.4.1.-)
Reaction catalysed:
- (20S)-protopanaxadiol + UDP-alpha-D-glucose = (20S)-ginsenoside C-K + UDP + H(+)
Rhea reactions: (20S)-protopanaxadiol + UDP-alpha-D-glucose = (20S)-ginsenoside C-K + UDP + H(+) (RHEA:57976); (20S)-protopanaxatriol + UDP-alpha-D-glucose = (20S)-ginsenoside F1 + UDP + H(+) (RHEA:57980); (20S)-ginsenoside Rg3 + UDP-alpha-D-glucose = (20S)-ginsenoside Rd + UDP + H(+) (RHEA:57984); (20S)-ginsenoside Rh2 + UDP-alpha-D-glucose = (20S)-ginsenoside F2 + UDP + H(+) (RHEA:57988); dammarenediol-II + UDP-alpha-D-glucose = (20S)-20-O-(beta-D-glucosyl)-3-hydroxydammarene + UDP + H(+) (RHEA:59044)
Comments:
- The enzyme, characterized from the plant Panax ginseng, transfers a glucosyl moiety to the free C20(S)-OH group of dammarane derivative substrates, including protopanaxatriol, dammarenediol II, (20S)-ginsenoside Rh2, and (20S)-ginsenoside Rg3.
- It does not act on the 20R epimer of protopanaxadiol, or on ginsenosides that are glucosylated at the C-6 position, such as ginsenoside Rh1 or ginsenoside Rg2.
Pathways recorded on its proteins:
- Secondary metabolite biosynthesis; terpenoid biosynthesis (3)

Swiss-Prot proteins (3 in 1 organisms):
- Panax ginseng (Korean ginseng): UGT71A27 (A0A0A7HB61), UGT101 (A0A0K0PVM5), UGT1 (A0A068J840)
